# Histamine H3 receptor (gene HRH3, UniProt Q9Y5N1, HMDBP02715, locus 20q13.33); also called G-protein coupled receptor 97, H3R, HH3R

Organism: Homo sapiens
Location: Cell membrane; Multi-pass membrane protein
General function: Involved in G-protein coupled receptor protein signaling pathway
Specific function: The H3 subclass of histamine receptors could mediate the histamine signals in CNS and peripheral nervous system. Signals through the inhibition of adenylate cyclase and displays high constitutive activity (spontaneous activity in the absence of agonist). Agonist stimulation of isoform 3 niether modified adenylate cyclase activity nor induced intracellular calcium mobilization
Domains: 7tm_1 (PF00001)

## Associated metabolites
Calcium; Histamine; Betahistine (PMID 18447604, 11700150, 20530654)

## Gene Ontology
Component: cell part; integral to membrane; intrinsic to membrane; membrane part
Function: signal transducer activity; molecular transducer activity; receptor activity; transmembrane receptor activity; histamine receptor activity; g-protein coupled amine receptor activity; g-protein coupled receptor activity
Process: g-protein coupled receptor protein signaling pathway; cell surface receptor linked signaling pathway; signaling pathway; signaling

## References
PMID 15489334, PMID 11780052, PMID 10347254, PMID 11118334, PMID 11284713, PMID 11956964